Organism: Homo sapiens
Source: HumanCyc (gene list; steps from MetaCyc)

Reaction steps:
1. 2 glutathione + an oxidized glutaredoxin => glutathione disulfide + a reduced glutaredoxin (EC 1.8.4; spontaneous)
2. a protein with a disulfide bond + a reduced glutaredoxin => a protein with reduced L-cysteine residues + an oxidized glutaredoxin (EC 1.8.4)

Genes (2): GLRX, TXNDC12

The pathway described above is: glutathione-glutaredoxin redox reactions

Identifier: GLUT-REDOX-PWY
Pathway class: Reductant Biosynthesis
Expected taxonomic range: Eukaryota; Bacteria
References: PMID 9571241, 11544348

Summary (from the reference record of this pathway):
General Background

Thiols play several major roles in the cell; they help maintain the redox balance, keep a reduced environment, fight reactive oxygen and nitrogen species, and they are involved in the detoxification of many other toxins and stress-inducing factors (see glutathione-mediated detoxification I). In most organisms, the major thiol is the tripeptide glutathione (γ-Glu-Cys-Gly, known as GSH), whose intracellular concentration ranges from 0.5-10 mM (see γ-glutamyl cycle).

Most of the glutathione pool is kept in its reduced form. For example, in Escherichia coli, the ratio of reduced to oxidized glutathione is 200:1 [PMID 11544348]. The functionality of GSH largely depends on its being in a reduced form.

About This Pathway

Oxidative damage to proteins often results in the formation of mixed disulfides within the polypetides. A primary defense against this damage is mediated by the action of GSH-dependent thiol-disulfide oxidoreductases, also called thioltransferases and best known as glutaredoxins (Grx). These proteins reduce the protein disulfide groups back to their native form [PMID 9571241] (an example for these proteins is reduced glutaredoxin 1 from Escherichia coli).

The glutaredoxins, which are oxidized during this process, are reduced back to active form with electrons that are donated by reduced GSH molecules. In this reaction, two molecules of the reduced form GSH are oxidized, condensing into the single molecule glutathione disulfide. The disulfide is reduced back into two individual GSH molecules by the action of the enzyme glutathione reductase.

Another redox cycle involving glutathione, which is found in eukaryotic organisms, is described in glutathione-peroxide redox reactions.
